(R)-pantothenate biosynthesis in Brucella abortus (strain S19)

Class: Cofactor biosynthesis

Sub-pathway: (R)-pantoate from 3-methyl-2-oxobutanoate
Step 1 of 2: 3-methyl-2-oxobutanoate hydroxymethyltransferase, gene panB (BAbS19_I03290), UniProt B2S9H9, EC 2.1.2.11
  (6R)-5,10-methylene-5,6,7,8-tetrahydrofolate + 3-methyl-2-oxobutanoate + H2O = 2-dehydropantoate + (6S)-5,6,7,8-tetrahydrofolate [RHEA:11824]
  Cofactors: Mg(2+)
  Location: Cytoplasm
  Evidence for the pathway: by sequence model

Sub-pathway: (R)-pantothenate from (R)-pantoate and beta-alanine
Step 1 of 1: Pantothenate synthetase, gene panC (BAbS19_I03280), UniProt B2S9H8, EC 6.3.2.1
  (R)-pantoate + beta-alanine + ATP = (R)-pantothenate + AMP + diphosphate + H(+) [RHEA:10912]
  Location: Cytoplasm
  Function: Catalyzes the condensation of pantoate with beta-alanine in an ATP-dependent reaction via a pantoyl-adenylate intermediate.
  Evidence for the pathway: by sequence model
